ASB2: pathway-derived functional interactions
Reactome functional interaction network. Organism: Homo sapiens.

ASB2 is acted on by [catalysis] COPS2, COPS3, COPS4, COPS5, COPS6, COPS7A, COPS7B, COPS8, GPS1.
ASB2 is acted on by [expression control] ESR1.
ASB2 is functionally linked, without direction, to [same complex, shared input] CAND1, CCDC22, COMMD1, DCUN1D1, NEDD8, UBE2F.
ASB2 is functionally linked, without direction, to [same complex] CUL5, ELOB, ELOC, RNF7.